Quinidine
Oryctolagus cuniculus, Comparative Toxicogenomics Database, MeSH D011802

Quinidine results in decreased activity of protein:
- HCN4 (PMID 19498275)

Effects on cell and tissue processes:
- Quinidine results in increased glycolytic process, in Heart (PMID 947206)
- Quinidine results in decreased manganese ion transmembrane transport, in Reticulocytes, Cells, Cultured (PMID 8735697)
- Quinidine results in decreased manganese ion transmembrane transport, in Erythrocytes, Cells, Cultured (PMID 8735697)
